Pathway figure: Advances in the Study of Non-Coding RNA in the Signaling Pathway of Pulmonary Fibrosis
Paper: Advances in the Study of Non-Coding RNA in the Signaling Pathway of Pulmonary Fibrosis. Dengyun Pan, et al. Int J Gen Med. 2024;17:1419-1431. PMC11016256, F3
Text mining of the figure suggests these Homo sapiens genes: RELA, RELB, HMGB1

Caption: Targets of some miRNAs in the Classical and Atypical NF-κB pathways. (1) Classical NF-κB pathway: The ligand binds to the receptor and activates its proximal signaling bridging protein, which activates the activating IKB kinase complex IKK, which activates IKB kinase. The activated IKB kinase phosphorylates and ubiquitinates the IKB protein, resulting in the degradation of the IKB protein and release of NF-κB dimers. (2) Atypical NF-κB pathway: Ligand and receptor binding phosphorylate the protein kinase IKKa, which in turn phosphorylates and degrades NF-κBp100 to form a p52/RelB heterodimer or NF-kB p50/RelB heterodimer that enters the nucleus to regulate the transcription of target genes. (3) Both miRNAs involved in this signaling pathway play anti-fibrotic roles and have been labeled in figure.
